superpathway of bitter acids biosynthesis

Organisms with evidence: Humulus lupulus
Source: MetaCyc
The source copy stores no step order; order and directions below are inferred from shared metabolites.

Identifier: PWY-5134
Pathway class: Metabolic Clusters; Terpenophenolic Biosynthesis
Sub-pathways: lupulone and humulone biosynthesis; colupulone and cohumulone biosynthesis
Linked pathways: malonyl-CoA -> fatty acid biosynthesis initiation (type II); isobutanoyl-CoA -> L-valine degradation I; isovaleryl-CoA -> L-leucine degradation I
Expected taxonomic range: Cannabaceae

Steps:
1. ATP + isobutanoate + coenzyme A => diphosphate + AMP + isobutanoyl-CoA (EC 6.2.1.1; RXN-18447)
   enzyme: isobutanoate--CoA ligase [Humulus lupulus], encoded by CCL4 (M4IQQ5)
2. isobutanoyl-CoA + 3 malonyl-CoA + 3 H+ => phlorisobutanophenone + 3 CO2 + 4 coenzyme A (EC 2.3.1.156; RXN-7805)
   enzyme: isobutanoyl-CoA synthase, gene not recorded (protein phloroisovalerophenone synthase)
   enzyme: phlorisobutyrophenone synthase [Humulus lupulus], encoded by VPS (O80400)
3. prenyl diphosphate + phlorisobutanophenone => diphosphate + 4-prenylphlorisobutyrophenone + H+ (EC 2.5.1.136; RXN-7812)
   enzyme: phlorisobutyrophenone dimethylallyltransferase [Humulus lupulus], encoded by PT1L (A0A0B5A051); cofactors: Mg2+; located in plastid membrane
   enzyme: phlorisobutyrophenone dimethylallyltransferase, gene not recorded (protein 2-acylphloroglucinol 4-prenyltransferase); activated by Fe2+
4. prenyl diphosphate + 4-prenylphlorisobutyrophenone => diphosphate + deoxycohumulone (EC 2.5.1.137; RXN-7813)
   enzyme: 4-prenylphlorisobutyrophenone 6-prenyltransferase [Humulus lupulus], encoded by PT2 (A0A0B4ZTQ2); cofactors: Mg2+
5. deoxycohumulone + oxygen + a reduced unknown electron carrier => cohumulone + H2O + an oxidized unknown electron carrier (EC 1.14.99.M4; RXN-7809)
   enzyme: deoxycohumulone hydroxylase, gene not recorded (protein 2-acyl-4,6-diprenylphloroglucinol hydroxylase)
6. prenyl diphosphate + deoxycohumulone => diphosphate + colupulone (EC 2.5.1.137; RXN-18449)
   enzyme: deoxycohumulone 6-prenyltransferase [Humulus lupulus], encoded by PT2 (A0A0B4ZTQ2); cofactors: Mg2+
   follows step 4
7. ATP + isovalerate + coenzyme A => diphosphate + AMP + isovaleryl-CoA (EC 6.2.1.1; RXN-18446)
   enzyme: isovalerate--CoA ligase [Humulus lupulus], encoded by CCL2 (M4IRL4)
8. isovaleryl-CoA + 3 malonyl-CoA + 3 H+ => phlorisovalerophenone + 3 CO2 + 4 coenzyme A (EC 2.3.1.156; 2.3.1.156-RXN)
   enzyme: isovaleryl-CoA synthase, gene not recorded (protein phloroisovalerophenone synthase)
   enzyme: phlorisovalerophenone synthase [Humulus lupulus], encoded by VPS (O80400)
9. prenyl diphosphate + phlorisovalerophenone => diphosphate + 4-prenylphlorisovalerophenone + H+ (EC 2.5.1.136; RXN-7811)
   enzyme: phlorisovalerophenone prenyltransferase [Humulus lupulus], encoded by PT1L (A0A0B5A051); cofactors: Mg2+; located in plastid membrane
   enzyme: phlorisovalerophenone dimethylallyltransferase, gene not recorded (protein 2-acylphloroglucinol 4-prenyltransferase); activated by Fe2+
10. prenyl diphosphate + 4-prenylphlorisovalerophenone => diphosphate + deoxyhumulone (EC 2.5.1.137; RXN-7810)
   enzyme: 4-prenylphlorisovalerophenone 6-prenyltransferase [Humulus lupulus], encoded by PT2 (A0A0B4ZTQ2); cofactors: Mg2+
11. deoxyhumulone + oxygen + a reduced unknown electron carrier => humulone + H2O + an oxidized unknown electron carrier (EC 1.14.99.M4; RXN-7807)
   enzyme: deoxyhumulone hydroxylase, gene not recorded (protein 2-acyl-4,6-diprenylphloroglucinol hydroxylase)
12. prenyl diphosphate + deoxyhumulone => diphosphate + lupulone (EC 2.5.1.137; RXN-18441)
   enzyme: deoxyhumulone 6-prenyltransferase [Humulus lupulus], encoded by PT2 (A0A0B4ZTQ2); cofactors: Mg2+
   follows step 10
13. ATP + 2-methylbutanoate + coenzyme A => diphosphate + AMP + 2-methylbutanoyl-CoA (EC 6.2.1.1; RXN-18448)
   enzyme: 2-methylbutanoate--CoA ligase [Humulus lupulus], encoded by CCL4 (M4IQQ5)
14. 2-methylbutanoyl-CoA + 3 malonyl-CoA + 3 H+ => phlormethylbutanophenone + 3 CO2 + 4 coenzyme A (EC 2.3.1.156; RXN-18439)
   enzyme: phlormethylbutanophenone synthase [Humulus lupulus], encoded by VPS (O80400)
15. prenyl diphosphate + phlormethylbutanophenone => diphosphate + 4-prenylphlormethylbutanophenone + H+ (EC 2.5.1.136; RXN-18442)
   enzyme: phlormethylbutanophenone dimethylallyltransferase [Humulus lupulus], encoded by PT1L (A0A0B5A051); cofactors: Mg2+; located in plastid membrane
16. prenyl diphosphate + 4-prenylphlormethylbutanophenone => diphosphate + deoxyadlupulone (EC 2.5.1.137; RXN-18445)
   enzyme: 4-prenylphlormethylbutanophenone 6-prenyltransferase [Humulus lupulus], encoded by PT2 (A0A0B4ZTQ2); cofactors: Mg2+
17. prenyl diphosphate + deoxyadlupulone => diphosphate + adlupulone (EC 2.5.1.137; RXN-18450)
   enzyme: deoxyadlupulone 6-prenyltransferase [Humulus lupulus], encoded by PT2 (A0A0B4ZTQ2); cofactors: Mg2+
18. deoxyadlupulone + oxygen + a reduced unknown electron carrier => adhumulone + H2O + an oxidized unknown electron carrier (EC 1.14.99.M4; RXN-18452)
   enzyme: deoxyadhumulone hydroxylase, gene not recorded (protein 2-acyl-4,6-diprenylphloroglucinol hydroxylase)
   follows step 16

Genes (5): CCL4, VPS, PT1L, PT2, CCL2
